PDE8A (phosphodiesterase 8A)
Homo sapiens, PhosphoSitePlus regulatory sites

Protein type: EC 3.1.4.53; Nucleotide Metabolism - purine; Phosphodiesterase
UniProt: O60658

Modified sites with a known effect (1):
- S359 phosphorylation: HKDRRKGsLDVKAVA | function: molecular association, regulation; enzymatic activity, induced | process: signaling pathway regulation | protein binding: 14-3-3 zeta (induced) | note: cAMP/PKA/CREB pathway, MAPK pathway | PMID 22673573; 38325743
